Possible Homo sapiens genes, matched automatically to the figure's text: CRP, CSRP1, PPIAP10, FCGR1A, FCGR1BP, FCGR2A, FCGR2B, FCGR2C, CXCL10, CXCL11, CXCL12, CXCL13, CXCL14, CXCL9, PF4, CXCL1, CXCL2, CXCL3, CXCL5, CXCL6, CXCL8, PPBP, CRK, MAPK14, MAPK1, AIMP2, GRAP2, AHSA1, POLDIP2, MAPK11, MAPK12, MAPK13, NFKB1

Caption: Schematic representation of CRP and mCRP-induced inflammatory signaling in fibroblast-like synoviocytes in rheumatoid arthritis. This diagram illustrates the proposed mechanisms by which CRP and its monomeric form (mCRP) contribute to synovial inflammation in RA. In the RA synovium, FLSs express elevated levels of CRP receptors, including CD32 (Fc gamma receptor II) and CD64 (Fc gamma receptor I), both of which are minimally expressed in healthy controls. Locally produced CRP and mCRP interact with these receptors on FLSs, triggering intracellular signaling cascades. Specifically, CRP binding to CD32 and/or CD64 leads to the activation of the p38 mitogen-activated protein kinase (p38 MAPK) pathway and the NF-κB pathway. Activation of these signaling intermediates results in the phosphorylation of downstream targets and the transcription of pro-inflammatory genes. This cascade promotes the secretion of pro-inflammatory cytokines and chemokines and enhances the proliferative and invasive phenotype of RA-FLSs. These cellular responses contribute to the amplification of synovial inflammation and joint destruction characteristic of RA. Pharmacologic inhibition of NF-κB, for example, with pyrrolidine dithiocarbamate (PDTC), has been shown to suppress CRP-induced FLS proliferation, further supporting the relevance of this pathway. The figure highlights the pathogenic role of CRP and mCRP in mediating synovial inflammation through receptor-mediated activation of p38 MAPK and NF-κB in RA
Paper: Beyond the Biomarker: Monomeric CRP as a Driver of Multisystem Pathology in Rheumatoid Arthritis. Andreea Lazarut-Nistor, et al. Int J Mol Sci. 2025 Sep;26(17). PMC12427756, F1
Pathway figure: CRP and mCRP-induced inflammatory signaling in fibroblast-like synoviocytes in rheumatoid arthritis
